Reaction: PMF [side 1] + Glutaminyl-Prolyl-Glutamate [side 1] = PMF [side 2] + Glutaminyl-Prolyl-Glutamate [side 2]
Mass and charge balanced. Transport between compartments.

The same reaction in each source database:
- BiGG: H+ [cytosol] + Glutaminyl-Prolyl-Glutamate [cytosol] = H+ [extracellular] + Glutaminyl-Prolyl-Glutamate [extracellular]
- VMH: h [extracellular] + Glutaminyl-Prolyl-Glutamate [extracellular] => h [cytosol] + Glutaminyl-Prolyl-Glutamate [cytosol]

Names: Transport of GlnProGlu, Extracellular

Source identifiers: BiGG GLNPROGLUt, VMH GLNPROGLUt
MetaNetX MNXR157791
